Organism: Homo sapiens
Source: UniProt family, family

Members (5):
PGM1, PGM2, PGM2L1, PGM3, PGM5

Category: Phosphohexose mutase